Organism: Homo sapiens
Source: CollecTRI
Content: signed transcription factor to target gene interactions collected from curated and text-mined resources

Activated targets (1):
- BCL2 (BCL2 apoptosis regulator): GOA; PMID 15006356

Transcription factor: TLE1 (TLE family member 1, transcriptional corepressor)
